Photosensitizing Agents
Homo sapiens, Comparative Toxicogenomics Database, MeSH D017319

Interactions in context:
- Photosensitizing Agents results in decreased expression of and results in decreased phosphorylation of MTOR protein (PMID 19125612)
- [Sirolimus co-treated with Photosensitizing Agents] affects the phosphorylation of MTOR protein (PMID 19125612)
